Disease: Polycystic kidney disease
KEGG disease H00542
Category: Congenital malformation

Polycystic kidney disease (PKD) is the most common life-threatening genetic disease characterized by bilateral cyst formation on the kidneys. It is often associated with liver cysts.

[Genes]
(PKD1) PKD1 (polycystin 1, transient receptor potential channel interacting)
(PKD2) PKD2 (polycystin 2, transient receptor potential cation channel)
(PKD3) GANAB (glucosidase II alpha subunit)
(PKD4) PKHD1 (PKHD1 ciliary IPT domain containing fibrocystin/polyductin)
(PKD5) DZIP1L (DAZ interacting zinc finger protein 1 like)
(PKD6) DNAJB11 (DnaJ heat shock protein family (Hsp40) member B11)
(PKD7) ALG5 (ALG5 dolichyl-phosphate beta-glucosyltransferase)
(PKD8) NEK8 (NIMA related kinase 8)
(PKD9) IFT140 (intraflagellar transport 140)

[Classification]
Human diseases in ICD-11 classification > 16 Diseases of the genitourinary system > Diseases of the urinary system > Cystic or dysplastic kidney disease > GB81  Autosomal dominant polycystic kidney disease
Human diseases in ICD-11 classification > 16 Diseases of the genitourinary system > Diseases of the urinary system > Cystic or dysplastic kidney disease > GB8Y  Other specified cystic or dysplastic kidney disease

[Cross-references]
ICD-11: GB81 GB8Y
MeSH: D007690 D016891 C566792
OMIM: 173900 613095 600666 263200 617610 618061 620056 620903 621164

[References]
Bergmann C. Educational paper: ciliopathies. Eur J Pediatr 171:1285-300 (2012) doi:10.1007/s00431-011-1553-z
Chapin HC and Caplan MJ. The cell biology of polycystic kidney disease. J Cell Biol 191:701-10 (2010) doi:10.1083/jcb.201006173
Strazzabosco M and Somlo S. Polycystic liver diseases: congenital disorders of cholangiocyte signaling. Gastroenterology 140:1855-9, 1859.e1 (2011) doi:10.1053/j.gastro.2011.04.030
The polycystic kidney disease 1 gene encodes a 14 kb transcript and lies within a duplicated region on chromosome 16. The European Polycystic Kidney Disease  Consortium. Cell 77:881-94 (1994) PMID:8004675 [PKD1]
Mochizuki T et al. PKD2, a gene for polycystic kidney disease that encodes an integral membrane protein. Science 272:1339-42 (1996) PMID:8650545 [PKD2]
Porath B et al. Mutations in GANAB, Encoding the Glucosidase IIalpha Subunit, Cause Autosomal-Dominant Polycystic Kidney and Liver Disease. Am J Hum Genet 98:1193-207 (2016) PMID:27259053 [PKD3]
Ward CJ et al. The gene mutated in autosomal recessive polycystic kidney disease encodes a large, receptor-like protein. Nat Genet 30:259-69 (2002) PMID:11919560 [PKD4]
Lu H et al. Mutations in DZIP1L, which encodes a ciliary-transition-zone protein, cause autosomal recessive polycystic kidney disease. Nat Genet 49:1025-1034 (2017) PMID:28530676 [PKD5]
Cornec-Le Gall E et al. Monoallelic Mutations to DNAJB11 Cause Atypical Autosomal-Dominant Polycystic Kidney Disease. Am J Hum Genet 102:832-844 (2018) PMID:29706351 [PKD6]
Lemoine H et al. Monoallelic pathogenic ALG5 variants cause atypical polycystic kidney disease and interstitial fibrosis. Am J Hum Genet 109:1484-1499 (2022) PMID:35896117 [PKD7]
Claus LR et al. Certain heterozygous variants in the kinase domain of the serine/threonine kinase NEK8 can cause an autosomal dominant form of polycystic kidney disease. Kidney Int 104:995-1007 (2023) PMID:37598857 [PKD8]
Senum SR et al. Monoallelic IFT140 pathogenic variants are an important cause of the autosomal dominant polycystic kidney-spectrum phenotype. Am J Hum Genet 109:136-156 (2022) PMID:34890546 [PKD9]
